1 reaction in ModelSEED biochemistry, ordered through shared intermediates.

1. 2-Oxoglutarate + L-Alanine <=> Pyruvate + L-Glutamate
  L-Alanine:2-oxoglutarate aminotransferase, rxn00191; EC 2.6.1.2; dG'0 0.2 +/- 0.2 kcal/mol (openTECR)

These steps belong to the MetaCyc pathway L-alanine biosynthesis II.
Classes: L-alanine Biosynthesis; L-alanine Degradation; Pyruvate Fermentation to Acetate; Fermentation to Propanoate; ; Fermentation to Acetate; Fermentation of Pyruvate; Fermentation to Short-Chain Fatty Acids; ; Proteinogenic Amino Acid Biosynthesis; Carboxylate Degradation; Amino Acid Biosynthesis; Proteinogenic Amino Acid Degradation; Amino Acid Degradation; Generation of Precursor Metabolite and Energy; Degradation/Utilization/Assimilation
Contained in: L-alanine degradation II (to D-lactate); pyruvate fermentation to acetate and alanine; superpathway of L-alanine biosynthesis; C4 photosynthetic carbon assimilation cycle, NAD-ME type; anaerobic energy metabolism (invertebrates, cytosol); C4 photosynthetic carbon assimilation cycle, PEPCK type; L-alanine fermentation to propanoate and acetate; superpathway of anaerobic energy metabolism (invertebrates); Methanobacterium thermoautotrophicum biosynthetic metabolism